Microglia/Macrophages Activation and TLR4/NFKB/MAPK Pathway in Distraction Spinal Cord Injury-Induced Inflammation
The Role of Microglia/Macrophages Activation and TLR4/NF-κB/MAPK Pathway in Distraction Spinal Cord Injury-Induced Inflammation. Weishi Liang, et al. Front Cell Neurosci. 2022;16:926453. PMC9218068, F8

The underlying mechanisms of neuroinflammatory mechanisms in the spinal cord tissues after DSCI. In the DSCI microenvironment, microglia/macrophages were activated and polarized into proinflammatory M1 phenotype and anti-inflammatory M2 phenotype. The TLR4 pathway is activated after DSCI and promotes inflammatory response. On the one hand, TLR4 phosphorylates IκBα through the IKKs, rendering the NF-κB complex dimer (mostly p65/p50 dimers) free to translocate to the nucleus. On the other hand, the MAPK pathway, including P38 MAPK, JNK, and ERK, is phosphorylated by TLR4 during the inflammatory response, thereby activating activator protein (AP)-1. Nuclear NF-κB and AP-1 promote transcription of proinflammatory genes such as TNF-α, IL-1β, and IL-6 to exacerbate the neuroinflammatory reaction.
